tetracenomycin F2 (cpd40943) in ModelSEED biochemistry

formula C20H14O8, charge -2; SMILES CC(=O)c1c(/C=C(/O)CC(=O)[O-])cc2cc3cc(O)cc(O)c3c([O-])c2c1O; InChIKey DHOSUPJHLBTMAV-YIXHJXPBSA-L

Synonyms: (3E)-4-(3-acetyl-4,5-dihydroxy-7-oxido-10-oxo-9,10-dihydroanthracen-2-yl)-3-hydroxybut-3-enoate

ChEBI 77982

Formed in:
- 8 H+ + 10 Malonyl-CoA => 2 H2O + 10 CoA + 10 CO2 + tetracenomycin F2 (rxn49406)
Consumed in:
- tetracenomycin F2 => H2O + Tetracenomycin F1 (rxn50893)